Type: protein
Organism: Homo sapiens

Targets:
- [this protein] up-regulates CASP10 by binding. PMID 11717445
- [this protein] up-regulates the activity of CASP8 by binding. PMID 11717445
- [this protein] up-regulates the activity of RIPK1 by binding. PMID 21525013, PMID 22890322

Regulator: FADD
Identifier: Q13158
Protein name: FAS-associated death domain protein